Complex: 5-hydroxytryptamine receptor 1B
Organism: Homo sapiens
Source: CORUM
Cell line: HEK-293 cells
Purification: coimmunoprecipitation
Reference: PMID 11854302
Synonyms: HTR1B homodimer
Functions: G protein-coupled receptor signaling pathway; serotonin receptor signaling pathway
Disease: The 5-hydroxytryptamine receptor 1B (5-HT1B) plays a role in regulating aggressive behavior [and is implicated in the development of depression. Studies have shown a decrease in 5-HT1B receptor function in patients with major depressive disorder (MDD), and these patients tend to be less sensitive to 5-HT1B agonists, indicating reduced expression or desensitization of 5-HT1B receptors (PMID: 38003611).
Drugs: Vortioxetine, an antidepressant for the treatment of major depressive disorder (MDD), is a 5-HT3, 5-HT7 and 5-HT1D receptor antagonist, 5-HT1B receptor partial agonist, 5-HT1A receptor agonist and serotonin (5-HT) transporter (SERT) inhibitor (PMID: 25016186). Almotriptan, is a 5-HT1B/1D-receptor agonist used to treat migraine (PMID: 10824628). Sumatriptan and eletriptan are 5-HT 1B/1D agonists for the treatment of migraine attacks (PMID: 11221281). Frovatriptan is a 5-hydroxytryptamine (5-HT)(1B/1D) agonist (PMID: 12028322). The advent of the triptans revolutionized acute migraine treatment. The older migraine-specific drugs, the ergot alkaloids (ergotamine and dihydroergotamine), also relieve migraine attacks through agonism at the 5-HT1B and 5-HT1D receptors, but the triptans have much greater specificity for these receptors. Unlike the ergot alkaloids, the triptans do not activate many other receptor types, and therefore are much better tolerated. This reduction in side effects greatly enhanced their clinical utility as it allowed a far greater proportion of patients to take a full therapeutic dose. There is extensive evidence that the seven triptans: sumatriptan, zolmitriptan, rizatriptan, eletriptan, naratriptan, almotriptan, and frovatriptan, are effective in the acute treatment of migraine (PMID: 38307644).

Subunits (1):
- HTR1B (5-hydroxytryptamine receptor 1B): 5-hydroxytryptamine receptor 1B; 2 copies
